EC 1.13.12.7: firefly luciferase (BRENDA) (part 3 of 7)

Oba, Y.; Tanaka, K.; Inouye, S. Catalytic properties of domain-exchanged chimeric proteins between firefly luciferase and Drosophila fatty acyl-CoA synthetase CG6178 (2006), Biosci. Biotechnol. Biochem., 70, 2739-2744.
Organisms: Photinus pyralis
Protein: P08659
Substrates and products: D-luciferin + O2 + ATP -> oxidized D-luciferin + CO2 + H2O + AMP + diphosphate + hv; fatty acid + ATP + CoA -> fatty acyl-CoA + AMP; luciferyl-O-adenosine monophosphate + CoA -> luciferyl-CoA + AMP
Variants: a chimeric protein with the N-terminal domain of firefly luciferase and the C-terminal domain of the firefly luciferase homolog from Drosophila melanogaster CG6178 shows approximately 4% of the activity of wild type firefly luciferase
Molecular weight: 65500 Da (calculated from amino acid sequence)
pH optimum: 7.8
pI: 6.2 (calculated with ExPASy Compute pI/MW tool)
Cloning: expressed in Escherichia coli
Purification: Ni-chelate affinity chromatography
Names used: firefly luciferase; Photinus pyralis luciferase; PpLase

Lang, T.; Goyard, S.; Lebastard, M.; Milon, G. Bioluminescent Leishmania expressing luciferase for rapid and high throughput screening of drugs acting on amastigote-harbouring macrophages and for quantitative real-time monitoring of parasitism features in living mice (2005), Cell. Microbiol., 7, 383-392.
Organisms: Photinus pyralis
Specific activity: measuring luminescence of recombinant luciferase in transfected Leishmania amazonensis amostigotes
Cloning: expression in transfected Leishmania amazonensis strain LV79 amastigotes, transfection by electroporation
Application: analysis (expression of bioluminescent luciferase can be used for rapid and high throughput screening of drugs, e.g. quinolines, acting on Leishmania amastigote-harbouring macrophages and for quantitative real-time monitoring of parasitism features in living mice, overview)
Names used: firefly luciferase; luciferase

Fraga, H.; Fernandes, D.; Novotny, J.; Fontes, R.; Esteves da Silva, J.C. Firefly luciferase produces hydrogen peroxide as a coproduct in dehydroluciferyl adenylate formation (2006), Chembiochem, 7, 929-935.
Organisms: Photinus pyralis
Substrates and products: D-luciferin + O2 + ATP <=> oxidized D-luciferin + CO2 + H2O + AMP + diphosphate + hv (D-luciferin is (S)-2-[6'-hydroxy-2'-benzothiazolyl]-2-thiazoline-4-carboxylic acid (S)-2-[6-hydroxybenzothiazol-2-yl]-4,5-dihydrothiazole-4-carboxylic acid); D-luciferyl-AMP + O2 => dehydroluciferyl-AMP + H2O2
Metals and ions: Mg2+
Names used: firefly luciferase; Luc

Day, J.C. Characterisation of the luciferase gene and the 5 upstream region in the European glow-worm Lampyris noctiluca (Coleoptera: Lampyridae) (2005), Eur. J. Entomol., 102, 787-791.
Organisms: Lampyris noctiluca
Protein: Q2TNU5 (European glow-worm)
Names used: beetle luciferase; firefly luciferase; Luc

Fraga, H.; Fernandes, D.; Fontes, R.; Esteves da Silva, J.C. Coenzyme A affects firefly luciferase luminescence because it acts as a substrate and not as an allosteric effector (2005), FEBS J., 272, 5206-5216.
Organisms: Photinus pyralis
Substrates and products: D-luciferin + O2 + ATP -> oxidized D-luciferin + CO2 + H2O + AMP + diphosphate + hv; dehydroluciferyladenylate + CoA -> dehydroluciferyl-CoA + ?; luciferyl adenylate + O2 -> dehydroluciferyl adenylate + ?
Inhibitors (-): dehydroluciferyl adenylate (IC50: 6 nM); dehydroluciferyl-CoA (IC50: 0.005 mM)
IC50: 0.000006 mM for dehydroluciferyl adenylate (IC50: 6 nM); 0.005 mM for dehydroluciferyl-CoA (IC50: 0.005 mM)
Names used: firefly luciferase; Luc

Ayabe, K.; Zako, T.; Ueda, H. The role of firefly luciferase C-terminal domain in efficient coupling of adenylation and oxidative steps (2005), FEBS Lett., 579, 4389-4394.
Organisms: Photinus pyralis
Substrates and products: D-luciferin + O2 + ATP <=> oxyluciferin + CO2 + H2O + AMP + diphosphate + hv
Metals and ions: Mg2+ (enzyme activity without 10 mM MgSO4 decreases to about 50% of that of wild type enzyme in the presence of Mg2+)
Variants: H245D (longest rise time known among single point mutants); K529A (similar rise time compared to wild type enzyme)
Storage: 4°C, in 50 mM Tris-HCl, 1 mM EDTA, 150 mM NaCl, 1 mM DTT and 0.8 M ammonium sulfate pH 8.0
Cloning: expressed in Escherichia coli XL10-Gold cells
Names used: firefly luciferase; Luc; Ppy

Harrison, E.M.; Garden, O.J.; Ross, J.A.; Wigmore, S.J. Firefly luciferase terminally degraded by mild heat exposure: implications for reporter assays (2006), J. Immunol. Methods, 310, 182-185.
Organisms: Photinus pyralis
Temperature optimum: 37 °C
Thermal stability: 40 °C (at 40°C for 45 min the activity of the enzyme decreased to less than 1% of control)
Names used: firefly luciferase

Zhao, L.; Haslam, D.B. A quantitative and highly sensitive luciferase-based assay for bacterial toxins that inhibit protein synthesis (2005), J. Med. Microbiol., 54, 1023-1030.
Organisms: Photinus pyralis
Specific activity: development of a quantitative and highly sensitive luciferase-based assay for antiviral toxins, overview
Cloning: cloning of the cDNA encoding the destabilized enzyme into an adenoviral expression plasmid and transfection of Vero, Hep-2, Chang, A-549, COS-1, and HeLa cells, luciferase expression is linear with respect to viral multiplicity of infection, protein synthesis inhibiting drugs, e.g. shiga toxins of Escherichia coli, diphtheria toxin, Pseudomonas exotoxin A and the plant toxin ricin A, and cycloheximide, reduce bioluminescence respresenting the antiviral activity
Application: analysis (development of a quantitative and highly sensitive luciferase-based assay for bacterial toxins, overview)
Names used: firefly luciferase; luciferase

Doyle, T.C.; Nawotka, K.A.; Purchio, A.F.; Akin, A.R.; Francis, K.P.; Contag, P.R. Expression of firefly luciferase in Candida albicans and its use in the selection of stable transformants (2006), Microb. Pathog., 40, 69-81.
Organisms: Photinus pyralis
Cloning: expressed in Candida albicans strain CAI4
Names used: firefly luciferase

Venkatesh, B.; Arifuzzaman, M.; Mori, H.; Suzuki, S.; Taguchi, T.; Ohmiya, Y. Use of GFP tags to monitor localization of different luciferases in E. coli (2005), Photochem. Photobiol., 4, 740-743.
Organisms: Photinus pyralis
Cloning: expressed in Escherichia coli BL21 cells
Purification: alkyl-substituted Sepharose 4B affinity chromatography
Names used: firefly luciferase; Luc

Shapiro, E.; Lu, C.; Baneyx, F. A set of multicolored Photinus pyralis luciferase mutants for in vivo bioluminescence applications (2005), Protein Eng. Des. Sel., 18, 581-587.
Organisms: Photinus pyralis
Variants: L287I (orange light emitting mutant, mutation does not affect the structural integrity and/or folding of luciferase); Q283R (red light emitting mutant, mutation does not affect the structural integrity and/or folding of luciferase); S284G (red light emitting mutant, mutation does not affect the structural integrity and/or folding of luciferase); S293P (orange light emitting mutant, mutation does not affect the structural integrity and/or folding of luciferase)
pH stability: 8 (all spectra undergo a red-shift when cells are assayed under acidic conditions, whereas a blue-shift is observed at pH 8.0)
Cloning: expressed in Escherichia coli Top10 cells
Names used: Luc; Photinus pyralis luciferase

Mortazavi, M.; Hosseinkhani, S.; Khajeh, K.; Ranjbar, B.; Emamzadeh, A.R. Spectroscopic and functional characterization of Lampyris turkestanicus luciferase: a comparative study (2008), Acta Biochim. Biophys. Sin. (Shanghai), 40, 365-374.
Organisms: Lampyris turkestanicus, Photinus pyralis
Protein: Q5UFR2 [Lampyris turkestanicus]; Q27758 [Photinus pyralis]
Substrates and products: D-luciferin + O2 + ATP -> oxidized D-luciferin + CO2 + H2O + AMP + diphosphate + hv [Photinus pyralis, Lampyris turkestanicus]
Metals and ions: Mg2+ (the enzyme catalyzes the oxidation of substrate luciferin in the presence of Mg2+ (10 mM)) [Photinus pyralis, Lampyris turkestanicus]
KM: 0.02 mM for D-luciferin (at pH 7.8, in 50 mM Tricine-NaOH buffer with 10 mM MgSO4) [Lampyris turkestanicus]; 0.03 mM for D-luciferin (at pH 7.8, in 50 mM Tricine-NaOH buffer with 10 mM MgSO4) [Photinus pyralis]; 0.0955 mM for ATP (in 50 mM Tricine-NaOH buffer with 10 mM MgSO4, at pH 7.8) [Lampyris turkestanicus]; 0.14 mM for ATP (at pH 7.8, in 50 mM Tricine-NaOH buffer with 10 mM MgSO4) [Photinus pyralis]
pH optimum: 8 [Photinus pyralis]; 8.5 [Lampyris turkestanicus]
Temperature optimum: 25 °C [Photinus pyralis, Lampyris turkestanicus]
Thermal stability: 25-45 °C (activity starts to decrease above 25°C and is almost completely lost at 45°C) [Photinus pyralis, Lampyris turkestanicus]
Cloning: expressed in Escherichia coli strains XL1-Blue and BL21 [Photinus pyralis, Lampyris turkestanicus]
Purification: Ni-NTA Sepharose column chromatography [Photinus pyralis, Lampyris turkestanicus]
Names used: firefly luciferase [Photinus pyralis, Lampyris turkestanicus]

Fujii, H.; Noda, K.; Asami, Y.; Kuroda, A.; Sakata, M.; Tokida, A. Increase in bioluminescence intensity of firefly luciferase using genetic modification (2007), Anal. Biochem., 366, 131-136.
Organisms: Photinus pyralis
Protein: Q27758
Substrates and products: D-luciferin + O2 + ATP -> oxidized D-luciferin + CO2 + H2O + AMP + diphosphate + hv
KM: 0.0018 mM for D-luciferin (mutant enzyme D436G, in 50 mM Tris-HCl, pH 7.4, and 10 mM MgCl2); 0.0037 mM for D-luciferin (mutant enzyme L530R, in 50 mM Tris-HCl, pH 7.4, and 10 mM MgCl2); 0.0043 mM for D-luciferin (mutant enzyme I432L, in 50 mM Tris-HCl, pH 7.4, and 10 mM MgCl2); 0.009 mM for ATP (mutant enzyme D436G, in 50 mM Tris-HCl, pH 7.4, and 10 mM MgCl2); 0.0211 mM for D-luciferin (wild type enzyme, in 50 mM Tris-HCl, pH 7.4, and 10 mM MgCl2); 0.0456 mM for ATP (mutant enzyme I432L, in 50 mM Tris-HCl, pH 7.4, and 10 mM MgCl2); 0.0538 mM for ATP (mutant enzyme L530R, in 50 mM Tris-HCl, pH 7.4, and 10 mM MgCl2); 0.1602 mM for ATP (wild type enzyme, in 50 mM Tris-HCl, pH 7.4, and 10 mM MgCl2)
Variants: D436A (3.4fold increased activity compared to the wild type enzyme); D436E (50% activity compared to the wild type enzyme); D436G (8.5fold increased activity compared to the wild type enzyme); D436N (50% activity compared to the wild type enzyme); D436S (2.2fold increased activity compared to the wild type enzyme); D436V (2% activity compared to the wild type enzyme); I147A (30% activity compared to the wild type enzyme); I147E (4% activity compared to the wild type enzyme); I147F (1.2fold increased activity compared to the wild type enzyme); I147G (3% activity compared to the wild type enzyme); I147K (4% activity compared to the wild type enzyme); I147L (4.7fold increased activity compared to the wild type enzyme); I147M (3.4fold increased activity compared to the wild type enzyme); I147Q (70% activity compared to the wild type enzyme); I147R (1% activity compared to the wild type enzyme); I147S (7% activity compared to the wild type enzyme); I147V (1.3fold increased activity compared to the wild type enzyme); L530A (20% activity compared to the wild type enzyme); L530D (1% activity compared to the wild type enzyme); L530F (10% activity compared to the wild type enzyme); L530H (1.4fold increased activity compared to the wild type enzyme); L530I (shows wild type enzyme activity); L530K (3.2fold increased activity compared to the wild type enzyme); L530R (5.1fold increased activity compared to the wild type enzyme); L530S (1% activity compared to the wild type enzyme); L530V (50% activity compared to the wild type enzyme); L530Y (2% activity compared to the wild type enzyme)
pI: 6 (isoelectric focusing)
Cloning: expressed in Escherichia coli strain HMS174(DE3)
Purification: Ni-Sepharose 6 Fast Flow column chromatography
Names used: firefly luciferase

Branchini, B.R.; Ablamsky, D.M.; Rosenman, J.M.; Uzasci, L.; Southworth, T.L.; Zimmer, M. Synergistic mutations produce blue-shifted bioluminescence in firefly luciferase (2007), Biochemistry, 46, 13847-13855.
Organisms: Photinus pyralis
Protein: Q27758
Substrates and products: D-luciferin + O2 + ATP -> oxidized D-luciferin + CO2 + H2O + AMP + diphosphate + hv
Metals and ions: Mg2+ (required for activity)
KM: 0.004 mM for D-luciferin (recombinant mutant enzyme G246A, in 25 mM glycylglycine buffer, at pH 7.8, in the presence of 2 mM Mg2+, at 25°C); 0.006 mM for D-luciferin (recombinant mutant enzyme V241I/G246A/F250S, in 25 mM glycylglycine buffer, at pH 7.8, in the presence of 2 mM Mg2+, at 25°C); 0.008 mM for D-luciferin (recombinant mutant enzyme V241I, in 25 mM glycylglycine buffer, at pH 7.8, in the presence of 2 mM Mg2+, at 25°C); 0.009 mM for D-luciferin (recombinant mutant enzyme V241I/G246A/F250T, in 25 mM glycylglycine buffer, at pH 7.8, in the presence of 2 mM Mg2+, at 25°C); 0.01 mM for D-luciferin (recombinant mutant enzyme G246A/F250S, in 25 mM glycylglycine buffer, at pH 7.8, in the presence of 2 mM Mg2+, at 25°C); 0.011 mM for D-luciferin (recombinant mutant enzyme G246A/F250G, in 25 mM glycylglycine buffer, at pH 7.8, in the presence of 2 mM Mg2+, at 25°C); 0.011 mM for D-luciferin (recombinant mutant enzyme G246A/F250T, in 25 mM glycylglycine buffer, at pH 7.8, in the presence of 2 mM Mg2+, at 25°C); 0.012 mM for D-luciferin (recombinant mutant enzyme V241I/F250S, in 25 mM glycylglycine buffer, at pH 7.8, in the presence of 2 mM Mg2+, at 25°C); 0.014 mM for D-luciferin (recombinant mutant enzyme F250T, in 25 mM glycylglycine buffer, at pH 7.8, in the presence of 2 mM Mg2+, at 25°C); 0.015 mM for D-luciferin (recombinant wild type enzyme, in 25 mM glycylglycine buffer, at pH 7.8, in the presence of 2 mM Mg2+, at 25°C); 0.016 mM for D-luciferin (recombinant mutant enzyme F250G, in 25 mM glycylglycine buffer, at pH 7.8, in the presence of 2 mM Mg2+, at 25°C); 0.022 mM for D-luciferin (recombinant mutant enzyme F250S, in 25 mM glycylglycine buffer, at pH 7.8, in the presence of 2 mM Mg2+, at 25°C); 0.024 mM for D-luciferin (recombinant mutant enzyme V241I/F250G, in 25 mM glycylglycine buffer, at pH 7.8, in the presence of 2 mM Mg2+, at 25°C); 0.024 mM for D-luciferin (recombinant mutant enzyme V241I/F250T, in 25 mM glycylglycine buffer, at pH 7.8, in the presence of 2 mM Mg2+, at 25°C); 0.029 mM for ATP (recombinant mutant enzyme G246A, in 25 mM glycylglycine buffer, at pH 7.8, in the presence of 2 mM Mg2+, at 25°C); 0.041 mM for ATP (recombinant mutant enzyme V241I/G246A/F250T, in 25 mM glycylglycine buffer, at pH 7.8, in the presence of 2 mM Mg2+, at 25°C); 0.06 mM for ATP (recombinant mutant enzyme G246A/F250S, in 25 mM glycylglycine buffer, at pH 7.8, in the presence of 2 mM Mg2+, at 25°C); 0.06 mM for ATP (recombinant mutant enzyme G246A/F250T, in 25 mM glycylglycine buffer, at pH 7.8, in the presence of 2 mM Mg2+, at 25°C); 0.061 mM for ATP (recombinant mutant enzyme G246A/F250G, in 25 mM glycylglycine buffer, at pH 7.8, in the presence of 2 mM Mg2+, at 25°C); 0.093 mM for ATP (recombinant mutant enzyme V241I/G246A/F250S, in 25 mM glycylglycine buffer, at pH 7.8, in the presence of 2 mM Mg2+, at 25°C); 0.133 mM for ATP (recombinant mutant enzyme F250S, in 25 mM glycylglycine buffer, at pH 7.8, in the presence of 2 mM Mg2+, at 25°C); 0.151 mM for ATP (recombinant mutant enzyme V241I/F250T, in 25 mM glycylglycine buffer, at pH 7.8, in the presence of 2 mM Mg2+, at 25°C); 0.16 mM for ATP (recombinant mutant enzyme V241I/F250S, in 25 mM glycylglycine buffer, at pH 7.8, in the presence of 2 mM Mg2+, at 25°C); 0.16 mM for ATP (recombinant wild type enzyme, in 25 mM glycylglycine buffer, at pH 7.8, in the presence of 2 mM Mg2+, at 25°C); 0.166 mM for ATP (recombinant mutant enzyme F250G, in 25 mM glycylglycine buffer, at pH 7.8, in the presence of 2 mM Mg2+, at 25°C); 0.182 mM for ATP (recombinant mutant enzyme V241I/F250G, in 25 mM glycylglycine buffer, at pH 7.8, in the presence of 2 mM Mg2+, at 25°C); 0.215 mM for ATP (recombinant mutant enzyme F250T, in 25 mM glycylglycine buffer, at pH 7.8, in the presence of 2 mM Mg2+, at 25°C); 0.283 mM for ATP (recombinant mutant enzyme V241I, in 25 mM glycylglycine buffer, at pH 7.8, in the presence of 2 mM Mg2+, at 25°C)
Variants: F250G (23% specific activity at pH 7.8 compared to the wild type enzyme); F250S (49% specific activity at pH 7.8 compared to the wild type enzyme); F250T (37% specific activity at pH 7.8 compared to the wild type enzyme); G246A (104% specific activity at pH 7.8 compared to the wild type enzyme); G246A/F250G (33% specific activity at pH 7.8 compared to the wild type enzyme); G246A/F250S (42% specific activity at pH 7.8 compared to the wild type enzyme); G246A/F250T (40% specific activity at pH 7.8 compared to the wild type enzyme); V241I (136% specific activity at pH 7.8 compared to the wild type enzyme); V241I/F250G (13% specific activity at pH 7.8 compared to the wild type enzyme); V241I/F250S (32% specific activity at pH 7.8 compared to the wild type enzyme); V241I/F250T (64% specific activity at pH 7.8 compared to the wild type enzyme); V241I/G246A/F250S (73% specific activity at pH 7.8 compared to the wild type enzyme); V241I/G246A/F250T (83% specific activity at pH 7.8 compared to the wild type enzyme)
Storage: 4°C, 50 mM Tris-HCl (pH 7.0) containing 150 mM NaCl, 1 mM EDTA, and 1 mM dithiothreitol, up to 6 months, 10% loss of activity
Cloning: expressed in Escherichia coli strain BL21
Purification: glutathione Sepharose 4B affinity chromatography
Names used: firefly luciferase; Luc; Ppy (recombinant Photinus pyralis luciferase containing the additional N-terminal peptide Gly-Pro-Leu-Gly-Ser)

Noda, K.; Matsuno, T.; Fujii, H.; Kogure, T.; Urata, M.; Asami, Y.; Kuroda, A. Single bacterial cell detection using a mutant luciferase (2008), Biotechnol. Lett., 30, 1051-1054.
Organisms: Photinus pyralis
Protein: Q27758
Substrates and products: D-luciferin + O2 + ATP -> oxidized D-luciferin + CO2 + H2O + AMP + diphosphate + hv; D-luciferin + O2 + ATP -> oxyluciferin + AMP + diphosphate + CO2 + light
Metals and ions: Mg2+ (10 mM, required)
KM: 0.001 mM for ATP (mutant enzyme I423L/D436G/L530R, in 50 mM Tris/HCl, at pH 7.4 and in the presence of 10 mM MgCl2); 0.001 mM for D-luciferin (wild type enzyme, in 50 mM Tris/HCl, at pH 7.4 and in the presence of 10 mM MgCl2); 0.001 mM for D-luciferin (mutant I423L/D436G/L530R, in the presence of 0.01 mM ATP); 0.002 mM for D-luciferin (mutant enzyme D436G, in 50 mM Tris/HCl, at pH 7.4 and in the presence of 10 mM MgCl2); 0.002 mM for D-luciferin (mutant D436G, in the presence of 0.01 mM ATP); 0.004 mM for D-luciferin (mutant enzyme I423L, in 50 mM Tris/HCl, at pH 7.4 and in the presence of 10 mM MgCl2); 0.004 mM for D-luciferin (mutant enzyme L530R, in 50 mM Tris/HCl, at pH 7.4 and in the presence of 10 mM MgCl2); 0.004 mM for D-luciferin (mutant I423L, in the presence of 0.01 mM ATP); 0.004 mM for D-luciferin (mutant L530R, in the presence of 0.01 mM ATP); 0.008 mM for ATP (mutant I423L/D436G/L530R, in the presence of 0.001 mM D-luciferin); 0.009 mM for ATP (mutant enzyme D436G, in 50 mM Tris/HCl, at pH 7.4 and in the presence of 10 mM MgCl2); 0.009 mM for ATP (mutant D436G, in the presence of 0.001 mM D-luciferin); 0.021 mM for D-luciferin (mutant enzyme I423L/D436G/L530R, in 50 mM Tris/HCl, at pH 7.4 and in the presence of 10 mM MgCl2); 0.021 mM for D-luciferin (wild-type, in the presence of 0.001 mM D-luciferin); 0.047 mM for ATP (mutant enzyme I423L, in 50 mM Tris/HCl, at pH 7.4 and in the presence of 10 mM MgCl2); 0.047 mM for ATP (mutant I423L, in the presence of 0.001 mM D-luciferin); 0.054 mM for ATP (mutant enzyme L530R, in 50 mM Tris/HCl, at pH 7.4 and in the presence of 10 mM MgCl2); 0.054 mM for ATP (mutant L530R, in the presence of 0.001 mM D-luciferin); 0.16 mM for ATP (wild type enzyme, in 50 mM Tris/HCl, at pH 7.4 and in the presence of 10 mM MgCl2); 0.16 mM for ATP (wild-type, in the presence of 0.001 mM D-luciferin)
Variants: D436G (exhibits 8.5fold higher luciferase activity than the wild type enzyme); D436G (shows 8.5fold increase in luminescence intensity); I423L (exhibits 4.7fold higher luciferase activity than the wild type enzyme); I423L (shows 4.7fold increase in luminescence intensity); I423L/D436G/L530R (exhibits 12.5fold higher luciferase activity than the wild type enzyme); I423L/D436G/L530R (combining the mutations results in a combined mutant luciferase with higher luminescence intensity than any of the single mutant luciferases, generates more than 12.5fold higher luminescence intensity than the wild-type enzyme. The combined mutant luciferase detects ATP at 10-18 mol, whereas wild-type luciferase is unable to detect below 10-17 mol ATP); L530R (exhibits 5.1fold higher luciferase activity than the wild type enzyme); L530R (shows 5.1fold increase in luminescence intensity)
Cloning: expressed in Escherichia coli JM109 cells and Bacillus subtilis strain NBRC13719; into pET28a vector
Application: the combined mutant luciferase, which has high luminescence intensity, will be useful for detecting bacteria with high sensitivity in production safety tests
Names used: firefly luciferase; Luc; luciferase

Yousefi-Nejad, M.; Hosseinkhani, S.; Khajeh, K.; Ranjbar, B. Expression, purification and immobilization of firefly luciferase on alkyl-substituted Sepharose 4B (2007), Enzyme Microb. Technol., 40, 740-746.
Organisms: Photinus pyralis
Protein: Q27758
Substrates and products: 8-anilino-1-naphthalene-sulfonate + ? -> ?; luciferin + O2 + ATP -> oxidized luciferin + CO2 + H2O + AMP + diphosphate + hv
KM: 0.004 mM for ATP (free enzyme, in 0.02 M Tris-acetate buffer, pH 7.8, containing 12 mM magnesium acetate, 0.2 mM EDTA, and 0.3 mM dithiothreitol); 0.008 mM for Luciferin (free enzyme, in 0.02 M Tris-acetate buffer, pH 7.8, containing 12 mM magnesium acetate, 0.2 mM EDTA, and 0.3 mM dithiothreitol)
Specific activity: enzyme from crude extract shows a specific activity of 6100000 relative light units per mg, purified enzyme shows a specific activity of 104000000 relative light units per mg
pH optimum: 7.8
Temperature optimum: 25 °C
Thermal stability: 40 °C (immobilized enzyme forms are stable for 1 min at 40°C and then lose their activities)
Stability: immobilization on hexyl-Sepharose reduces the specific activity to 35%, immobilization on octyl-Sepharose reduces the specific activity to 26%
Cloning: expressed in Escherichia coli BL21 cells
Purification: Ni-NTA agarose column chromatography
Names used: firefly luciferase; Luc

Nakatani, N.; Hasegawa, J.Y.; Nakatsuji, H. Red light in chemiluminescence and yellow-green light in bioluminescence: color-tuning mechanism of firefly, Photinus pyralis, studied by the symmetry-adapted cluster-configuration interaction method (2007), J. Am. Chem. Soc., 129, 8756-8765.
Organisms: Photinus pyralis
Protein: Q27758
Substrates and products: D-luciferin + O2 + ATP -> oxidized D-luciferin + CO2 + H2O + AMP + diphosphate + hv (D-luciferin is (S)-2-(6-hydroxy-2-benzothiazolyl)-2-thiazoline-4-carboxylic acid; product: the keto form of oxidized D-luciferin produces red light in chemiluminescence and yellow-green in bioluminescence)
Names used: firefly luciferase; Luc

Auld, D.S.; Southall, N.T.; Jadhav, A.; Johnson, R.L.; Diller, D.J.; Simeonov, A.; Austin, C.P.; Inglese, J. Characterization of chemical libraries for luciferase inhibitory activity (2008), J. Med. Chem., 51, 2372-2386.
Organisms: Photinus pyralis
Protein: Q27758
Substrates and products: D-luciferin + O2 + ATP -> oxidized D-luciferin + CO2 + H2O + AMP + diphosphate + hv
Inhibitors (-): (2R)-2-[4-(1-oxo-1,3-dihydro-2H-isoindol-2-yl)phenyl]propanoic acid (common name indoprofen); (2Z)-1-(4-chlorophenyl)-3-(pyridin-2-ylamino)prop-2-en-1-one; (2Z)-3-[(2-bromophenyl)amino]-1-pyridin-2-ylprop-2-en-1-one; (2Z)-3-[(4-fluorophenyl)amino]-1-furan-2-ylprop-2-en-1-one; (2Z)-3-[[4-(dimethylamino)cyclohexa-1,5-dien-1-yl]amino]-1-phenylprop-2-en-1-one; (3Z)-3-[[4-(dimethylamino)phenyl]methylidene]-1,3-dihydro-2H-indol-2-one (common name SU4312); 1-[3-(6-ethoxy-1,3-benzothiazol-2-yl)thiophen-2-yl]urea; 2,4-dimethoxy-N-(5-methylpyridin-2-yl)benzamide; 2-(2-amino-3-methoxyphenyl)-4H-chromen-4-one (common name PD98059); 2-(2-imino-4,5,6,7-tetrahydro-1,3-benzothiazol-3(2H)-yl)-1-(4-methylphenyl)ethanone (common name pifithrin-alpha); 2-(4-ethoxyphenyl)-4-[(4-methylpiperazin-1-yl)carbonyl]quinoline; 2-(4-ethoxyphenyl)-4-[(4-pyridin-2-ylpiperazin-1-yl)carbonyl]quinoline; 2-(4-methylphenyl)-4-[(4-pyrimidin-2-ylpiperazin-1-yl)carbonyl]quinoline; 2-(5-biphenyl-4-yl-1,2,4-oxadiazol-3-yl)pyridine; 2-(5-naphthalen-2-yl-1,2,4-oxadiazol-3-yl)pyridine; 2-hydroxy-N'-[(1E)-(2-hydroxyphenyl)methylidene]benzohydrazide (common name SCS); 2-methyl-6-(phenylethynyl)pyridine (common name MPEB); 2-methyl-6-[(Z)-2-phenylethenyl]pyridine (common name SIB1893); 2-[5-(3,4-dichlorophenyl)-1,2,4-oxadiazol-3-yl]pyridine; 2-[5-(3-chloro-4-methylphenyl)-1,2,4-oxadiazol-3-yl]pyridine; 2-[5-(3-chlorophenyl)-1,2,4-oxadiazol-3-yl]pyridine; 2-[5-(5-bromofuran-2-yl)-1,2,4-oxadiazol-3-yl]pyridine; 3-(2-hydroxyphenyl)-1H-benzo[f]chromen-1-one (common name flavonoid); 4-(1,4-dioxa-8-azaspiro[4.5]dec-8-ylcarbonyl)-2-(4-ethoxyphenyl)quinoline; 4-amino-6-[(E)-[4'-[(Z)-(8-amino-1-hydroxy-5,7-disulfonato-6,7-dihydronaphthalen-2-yl)diazenyl]-3-methylbiphenyl-4-yl]diazenyl]-5-hydroxy-2,3-dihydronaphthalene-1,3-disulfonate (common name Evans Blue); 4-methoxy-N-[(4-methylpyridin-2-yl)carbamoyl]benzamide; 4-[1-(1,3-benzothiazol-2-yl)-2-(4-methylpiperazin-1-yl)-2-oxoethyl]phenol; 5-(2,4-dimethoxyphenyl)-3-phenyl-1,2,4-oxadiazole; 5-(2-bromophenyl)-3-(4-methylphenyl)-1,2,4-oxadiazole; 5-(2-chloro-4-methylphenyl)-3-phenyl-1,2,4-oxadiazole; 5-methyl-N-[6-(methylsulfonyl)-1,3-benzothiazol-2-yl]thiophene-2-carboxamide; 5-naphthalen-2-yl-3-phenyl-1,2,4-oxadiazole; 6-methyl-2-[(Z)-phenyldiazenyl]pyridin-3-ol (common name SIB1757); ethyl 4-[[2-(4-ethoxyphenyl)quinolin-4-yl]carbonyl]piperazine-1-carboxylate; N'-(3-chlorophenyl)-N-[(1Z)-(3-chlorophenyl)methylidene]imidoformamide (common name DCB); N-(4-ethoxyphenyl)-2-methoxybenzamide; N-(6-ethoxy-1,3-benzothiazol-2-yl)-2-methylfuran-3-carboxamide; N-(6-methoxy-1,3-benzothiazol-2-yl)-2-methylfuran-3-carboxamide; N-(6-methyl-1,3-benzothiazol-2-yl)thiophene-2-carboxamide; N-[5-[(2,2-dimethylpropanoyl)amino]pyridin-2-yl]-3-hydroxybenzamide; N-[6-(methylsulfonyl)-1,3-benzothiazol-2-yl]thiophene-2-carboxamide
IC50: 0.00005 mM for 3-(2-hydroxyphenyl)-1H-benzo[f]chromen-1-one; 0.00008 mM for (2Z)-3-[(2-bromophenyl)amino]-1-pyridin-2-ylprop-2-en-1-one; 0.00008 mM for 2,4-dimethoxy-N-(5-methylpyridin-2-yl)benzamide; 0.0001 mM for 2-(5-biphenyl-4-yl-1,2,4-oxadiazol-3-yl)pyridine; 0.0001 mM for 2-(5-naphthalen-2-yl-1,2,4-oxadiazol-3-yl)pyridine; 0.00015 mM for 5-(2,4-dimethoxyphenyl)-3-phenyl-1,2,4-oxadiazole; 0.00015 mM for 5-(2-chloro-4-methylphenyl)-3-phenyl-1,2,4-oxadiazole; 0.0002 mM for (2R)-2-[4-(1-oxo-1,3-dihydro-2H-isoindol-2-yl)phenyl]propanoic acid; 0.00021 mM for (2Z)-3-[[4-(dimethylamino)cyclohexa-1,5-dien-1-yl]amino]-1-phenylprop-2-en-1-one; 0.00022 mM for 2-[5-(3-chloro-4-methylphenyl)-1,2,4-oxadiazol-3-yl]pyridine; 0.0003 mM for 4-[1-(1,3-benzothiazol-2-yl)-2-(4-methylpiperazin-1-yl)-2-oxoethyl]phenol; 0.00032 mM for 2-(2-imino-4,5,6,7-tetrahydro-1,3-benzothiazol-3(2H)-yl)-1-(4-methylphenyl)ethanone; 0.00041 mM for 2-(4-ethoxyphenyl)-4-[(4-pyridin-2-ylpiperazin-1-yl)carbonyl]quinoline; 0.00041 mM for 4-methoxy-N-[(4-methylpyridin-2-yl)carbamoyl]benzamide; 0.00041 mM for 5-naphthalen-2-yl-3-phenyl-1,2,4-oxadiazole; 0.0005 mM for 2-[5-(3-chlorophenyl)-1,2,4-oxadiazol-3-yl]pyridine; 0.0005 mM for N-(6-methyl-1,3-benzothiazol-2-yl)thiophene-2-carboxamide; 0.0006 mM for 1-[3-(6-ethoxy-1,3-benzothiazol-2-yl)thiophen-2-yl]urea; 0.0006 mM for N-(4-ethoxyphenyl)-2-methoxybenzamide; 0.00065 mM for N-(6-ethoxy-1,3-benzothiazol-2-yl)-2-methylfuran-3-carboxamide; 0.0007 mM for 4-(1,4-dioxa-8-azaspiro[4.5]dec-8-ylcarbonyl)-2-(4-ethoxyphenyl)quinoline; 0.0007 mM for N-[5-[(2,2-dimethylpropanoyl)amino]pyridin-2-yl]-3-hydroxybenzamide; 0.0008 mM for (3Z)-3-[[4-(dimethylamino)phenyl]methylidene]-1,3-dihydro-2H-indol-2-one; 0.0008 mM for 2-hydroxy-N'-[(1E)-(2-hydroxyphenyl)methylidene]benzohydrazide; 0.00084 mM for 2-[5-(3,4-dichlorophenyl)-1,2,4-oxadiazol-3-yl]pyridine; 0.0009 mM for ethyl 4-[[2-(4-ethoxyphenyl)quinolin-4-yl]carbonyl]piperazine-1-carboxylate; 0.001 mM for (2Z)-3-[(4-fluorophenyl)amino]-1-furan-2-ylprop-2-en-1-one; 0.001 mM for 5-(2-bromophenyl)-3-(4-methylphenyl)-1,2,4-oxadiazole; 0.0011 mM for 5-methyl-N-[6-(methylsulfonyl)-1,3-benzothiazol-2-yl]thiophene-2-carboxamide; 0.0011 mM for N-[6-(methylsulfonyl)-1,3-benzothiazol-2-yl]thiophene-2-carboxamide; 0.0012 mM for N-(6-methoxy-1,3-benzothiazol-2-yl)-2-methylfuran-3-carboxamide; 0.0013 mM for 2-(4-ethoxyphenyl)-4-[(4-methylpiperazin-1-yl)carbonyl]quinoline; 0.0017 mM for 4-amino-6-[(E)-[4'-[(Z)-(8-amino-1-hydroxy-5,7-disulfonato-6,7-dihydronaphthalen-2-yl)diazenyl]-3-methylbiphenyl-4-yl]diazenyl]-5-hydroxy-2,3-dihydronaphthalene-1,3-disulfonate; 0.002 mM for (2Z)-1-(4-chlorophenyl)-3-(pyridin-2-ylamino)prop-2-en-1-one; 0.0032 mM for 2-[5-(5-bromofuran-2-yl)-1,2,4-oxadiazol-3-yl]pyridine; 0.004 mM for 2-(4-methylphenyl)-4-[(4-pyrimidin-2-ylpiperazin-1-yl)carbonyl]quinoline; 0.0043 mM for 2-methyl-6-[(Z)-2-phenylethenyl]pyridine; 0.0045 mM for 6-methyl-2-[(Z)-phenyldiazenyl]pyridin-3-ol; 0.0045 mM for N'-(3-chlorophenyl)-N-[(1Z)-(3-chlorophenyl)methylidene]imidoformamide; 0.0047 mM for 2-methyl-6-(phenylethynyl)pyridine; 0.0062 mM for 2-(2-amino-3-methoxyphenyl)-4H-chromen-4-one
Names used: firefly luciferase; Luc

Svetlov, M.S.; Kolb, V.A.; Spirin, A.S. Folding of the firefly luciferase polypeptide chain with the immobilized C terminus (2007), Mol. Biol., 41, 86-92.
Organisms: Photinus pyralis
Protein: Q27758
Substrates and products: D-luciferin + O2 + ATP -> oxidized D-luciferin + CO2 + H2O + AMP + diphosphate + hv
Cloning: expressed in Escherichia coli BL21 (DE3) cells
Purification: Ni2+-Sepharose column chromatography
Renaturation: renaturation is initiated by diluting the denaturant in 50 mM HEPES-KOH, pH 7.5, 10 mM Mg(OAc)2, 70 mM KOAc, 50 mM imidazole, and 1 mM dithiothreitol without urea, refolding of firefly luciferase from a denatured state is a slow process, its rate and productivity depend on molecular chaperones of the Hsp70 family, Hsp70-dependent refolding restores 55% of the initial enzymatic activity, immobilization leads to a higher refolding yield owing to the prevention of intermolecular aggregation
Names used: firefly luciferase; Luc

Viviani, V.R.; Silva Neto, A.J.; Arnoldi, F.G.; Barbosa, J.A.; Ohmiya, Y. The influence of the loop between residues 223-235 in beetle luciferase bioluminescence spectra: a solvent gate for the active site of pH-sensitive luciferases (2007), Photochem. Photobiol., 84, 138-144.
Organisms: Cratomorphus distinctus, Macrolampis sp2, Pyrearinus termitilluminans, Phrixothrix hirtus, Phrixothrix vivianii
Protein: Q5USC8 [Cratomorphus distinctus]; Q9U4U7 [Phrixothrix hirtus]; Q9U4U8 [Phrixothrix vivianii]
Substrates and products: D-luciferin + O2 + ATP -> oxidized D-luciferin + CO2 + H2O + AMP + diphosphate + hv [Cratomorphus distinctus, Phrixothrix vivianii, Macrolampis sp2, Pyrearinus termitilluminans, Phrixothrix hirtus]
Variants: F227Y (the mutation causes dramatic redshift and temporal shift) [Cratomorphus distinctus]; F227Y (the mutation results in a unique time-dependent shift from red to yellow-green) [Macrolampis sp2]; F260L (the mutation results in a much less pH-sensitive enzyme displaying only a 10 nm redshift and broadening of the spectra at pH 6) [Cratomorphus distinctus]; G228A (the mutation results in a large redshift) [Phrixothrix vivianii, Macrolampis sp2]; I226A (the mutation causes dramatic redshift and temporal shift) [Cratomorphus distinctus]; L260F (mutation results in a 20 nm redshift without affecting pH-insensitivity) [Pyrearinus termitilluminans]; V227A (mutant displays a small redshift) [Pyrearinus termitilluminans]; V227F (mutation results in a 60 nm redshift) [Pyrearinus termitilluminans]; V227I (mutant displays a small redshift) [Pyrearinus termitilluminans]; V227S (mutant displays a small redshift) [Pyrearinus termitilluminans]; Y227A (mutant shows enzymatic behaviour similar to the wild type enzyme) [Phrixothrix hirtus]; Y227A (the mutation causes dramatic red- and time-dependent shifts) [Phrixothrix vivianii]; Y227A (the substitution results in a weak and unstable red mutant) [Macrolampis sp2]
Cloning: expressed in Escherichia coli BL21(DE3) cells [Phrixothrix vivianii]; expressed in Escherichia coli XL1-Blue cells [Cratomorphus distinctus]
Purification: agarose-Ni2+ column chromatography [Phrixothrix vivianii, Pyrearinus termitilluminans]
Names used: beetle luciferase [Cratomorphus distinctus, Phrixothrix vivianii, Macrolampis sp2, Pyrearinus termitilluminans, Phrixothrix hirtus]; firefly luciferase [Cratomorphus distinctus, Phrixothrix vivianii, Macrolampis sp2, Pyrearinus termitilluminans, Phrixothrix hirtus]